MEGF6 (multiple EGF-like-domains 6)
Signalling relations curated in SPIKE. Organism: Homo sapiens.

- Interacts with: CRIM1 (IP) [PMID 16713569]; GFI1B (Y2H) [PMID 16713569, 17145710]; ATN1 (IP) [PMID 16713569]